Reaction: H2O + 2-Aminobenzoyl-ALRSSKQ-N-(2,4-dinitrophenyl)ethylenediamine <-> SSKQ-N-(2,4-dinitrophenyl)ethylenediamine + 2-Aminobenzoyl-ALR (SABIO-RK)

Homo sapiens: Serine endopeptidases (EC 3.4.21), KLK6 (Q92876). Source: Substrate specificity of human kallikrein 6: salt and glycosaminoglycan activation effects (PMID 16321973).
  2-Aminobenzoyl-ALRSSKQ-N-(2,4-dinitrophenyl)ethylenediamine + H2O => 2-Aminobenzoyl-ALR + SSKQ-N-(2,4-dinitrophenyl)ethylenediamine; recombinant; pH 7.5, 37 °C; kcat 25.1 s^-1, Km(2-Aminobenzoyl-ALRSSKQ-N-(2,4-dinitrophenyl)ethylenediamine) 3.3e-06 M, kcat/Km(2-Aminobenzoyl-ALRSSKQ-N-(2,4-dinitrophenyl)ethylenediamine) 7.606e+06 M^-1 s^-1, concentration(unknown compound) 7.5e-09 to 1.5e-08 M, concentration(2-Aminobenzoyl-ALRSSKQ-N-(2,4-dinitrophenyl)ethylenediamine) 1e-07 to 1e-05 M
  2-Aminobenzoyl-ALRSSKQ-N-(2,4-dinitrophenyl)ethylenediamine + H2O => SSKQ-N-(2,4-dinitrophenyl)ethylenediamine + 2-Aminobenzoyl-ALR; recombinant; pH 9, 37 °C; concentration(2-Aminobenzoyl-ALRSSKQ-N-(2,4-dinitrophenyl)ethylenediamine) 1e-07 to 1e-05 M, kcat 0.7 s^-1, kcat/Km(2-Aminobenzoyl-ALRSSKQ-N-(2,4-dinitrophenyl)ethylenediamine) 4e+04 M^-1 s^-1, Km(2-Aminobenzoyl-ALRSSKQ-N-(2,4-dinitrophenyl)ethylenediamine) 1.74e-05 M, concentration(unknown compound) 7.5e-09 to 1.5e-08 M